UMP biosynthesis via de novo pathway in Methanococcus vannielii (strain ATCC 35089 / DSM 1224 / JCM 13029 / OCM 148 / SB)

Class: Pyrimidine metabolism

Sub-pathway: (S)-dihydroorotate from bicarbonate
Step 1 of 3: Carbamoyl phosphate synthase small chain, gene carA (Mevan_0901), UniProt A6UQN4, EC 6.3.5.5
  hydrogencarbonate + L-glutamine + 2 ATP + H2O = carbamoyl phosphate + L-glutamate + 2 ADP + phosphate + 2 H(+) [RHEA:18633]
  L-glutamine + H2O = L-glutamate + NH4(+) [RHEA:15889]
  Evidence for the pathway: by sequence model
Step 2 of 3: Aspartate carbamoyltransferase catalytic subunit, gene pyrB (Mevan_0959), UniProt A6UQU0, EC 2.1.3.2
  carbamoyl phosphate + L-aspartate = N-carbamoyl-L-aspartate + phosphate + H(+) [RHEA:20013]
  Function: Catalyzes the condensation of carbamoyl phosphate and aspartate to form carbamoyl aspartate and inorganic phosphate, the committed step in the de novo pyrimidine nucleotide biosynthesis pathway.
  Evidence for the pathway: by sequence model
